Reactions and enzymes of one metabolic pathway
- 5-carboxymethyl-2-hydroxymuconic-semialdehyde dehydrogenase (EC 1.2.1.60); no enzyme assigned; 2-hydroxy-4-carboxymuconate semialdehyde hemiacetal dehydrogenase (EC 1.1.1.312): 5-carboxymethyl-2-hydroxymuconate semialdehyde + H2O + NAD+ = 5-carboxymethyl-2-hydroxymuconate + NADH + H+
   note: natural substrates
   ids: KEGG R04418; MetaCyc CHMS-DEHYDROGENASE-RXN; SABIO-RK 4105; BRENDA BR29416
- 4-hydroxyphenylacetate 3-monooxygenase (EC 1.14.14.9) [Bacillus subtilis subsp. subtilis str. 168 yoaI]: 4-hydroxyphenylacetate + FADH2 + O2 = 3,4-dihydroxyphenylacetate + FAD + H2O
   note: natural substrates
   ids: MetaCyc RXN-8505; BRENDA BR40424
- 2-dehydro-3-deoxyglucarate aldolase (EC 4.1.2.20) [Escherichia coli K-12 garL]; 4-hydroxy-2-oxoheptanedioate aldolase (EC 4.1.2.52); 4-hydroxy-2-oxovalerate aldolase (EC 4.1.3.39) [Escherichia coli K-12 mhpE]; no enzyme assigned: 4-hydroxy-2-oxoheptanedioate = pyruvate + succinate semialdehyde
   note: natural substrates
   ids: KEGG R01645; MetaCyc 4-HYDROXY-2-KETOPIMELATE-LYSIS-RXN; SABIO-RK 1783; BRENDA BR50711
- 5-carboxymethyl-2-hydroxymuconate DELTA-isomerase (EC 5.3.3.10): 5-carboxymethyl-2-hydroxymuconate = (3E,5R)-5-carboxy-2-oxohept-3-enedioate
   note: natural substrates
   ids: KEGG R04379; MetaCyc 5.3.3.10-RXN; BRENDA BR244,BS1083
- 3,4-dihydroxyphenylacetate 2,3-dioxygenase (EC 1.13.11.15): 3,4-dihydroxyphenylacetate + O2 = 2-hydroxy-5-carboxymethylmuconate semialdehyde
   note: natural substrates
   ids: KEGG R03303; MetaCyc 1.13.11.15-RXN; SABIO-RK 3120; BRENDA BR40487
- succinate-semialdehyde dehydrogenase [NAD(P)+] (EC 1.2.1.16) [Saccharomyces cerevisiae S288C UGA2; Escherichia coli K-12 sad]; succinate-semialdehyde dehydrogenase (NAD+) (EC 1.2.1.24) [Homo sapiens ALDH2, ALDH5A1; Mus musculus Aldh2, Aldh5a1; Escherichia coli K-12 puuC; Arabidopsis thaliana ALDH5F1]; 2,5-dioxovalerate dehydrogenase (EC 1.2.1.26) [Bacillus subtilis subsp. subtilis str. 168 gucD]; succinate-semialdehyde dehydrogenase (NADP+) (EC 1.2.1.79) [Escherichia coli K-12 gabD; Bacillus subtilis subsp. subtilis str. 168 gabD]; aldose reductase (EC 1.1.1.21) [Homo sapiens AKR1B1; Mus musculus Akr1b7, Akr1b8, Akr1b1; Saccharomyces cerevisiae S288C GRE3]: succinate semialdehyde + NADP+ + H2O = succinate + NADPH + H+
   note: NADH (see R00713); natural substrates
   ids: KEGG R00714; MetaCyc RXN0-5293,SUCCSEMIALDDEHYDROG-RXN; SABIO-RK 1086; BRENDA BR29388
- 5-oxopent-3-ene-1,2,5-tricarboxylate decarboxylase (EC 4.1.1.68): (3E,5R)-5-carboxy-2-oxohept-3-enedioate = (4Z)-2-oxohept-4-enedioate + CO2
   note: natural substrates
   ids: KEGG R04133; MetaCyc 4.1.1.68-RXN; BRENDA BR329,BS1577
-  (EC 4.2.1); 2-oxo-hept-4-ene-1,7-dioate hydratase (EC 4.2.1.163): (4Z)-2-oxohept-4-enedioate + H2O = (4S)-4-hydroxy-2-oxoheptanedioate
   note: natural substrates
   ids: KEGG R04131; MetaCyc HYDROXYHEPTA-DIENEDIOATE-HYDROXY-RXN; BRENDA BR51626
Gene names in square brackets are Swiss-Prot proteins with that EC number.

Pathway: 4-hydroxyphenylacetate degradation (MetaCyc pathway; reactions matched in BKMS-react)